HZ-6d compound
Homo sapiens, Comparative Toxicogenomics Database, MeSH C000623387

HZ-6d compound results in increased expression of protein:
- BAX, CDKN1A, TP53 (PMID 28919514)

HZ-6d compound results in decreased expression of protein:
- BCL2, HERC5, ISG15 (PMID 28919514)

HZ-6d compound results in increased expression of protein modified form:
- CASP3, PARP1 (PMID 28919514)

HZ-6d compound results in decreased expression of mRNA:
- HERC5, ISG15 (PMID 28919514)

HZ-6d compound results in increased expression of mRNA:
- CDKN1A (PMID 28919514)

HZ-6d compound binds to protein:
- HERC5 (PMID 28919514)

Effects on cell and tissue processes:
- HZ-6d compound results in increased negative regulation of cell migration, in Hep G2 Cells (PMID 28919514)
- HZ-6d compound results in increased negative regulation of cell population proliferation, in Hepatocytes, Cell Line, Tumor (PMID 28919514)
- HZ-6d compound results in increased positive regulation of apoptotic process, in Hepatocytes, Cell Line, Tumor (PMID 28919514)
